Organism: Pasteurella multocida subsp. multocida str. Pm70
Source: RegPrecise 3
Regulator type: Transcription factor
Regulation mode: repressor (activator)
Size: 41 genes in 16 operons
Method: comparative genomics reconstruction; positions are relative to the first gene's start codon

Regulated operons:
- hpt. Sites: GCAAATGATAATAATTCCT at -229 (score 4.4); GATAATAATTCCTATTGAC at -223 (score 4.2). Genes: hpt (PM0121): Hypoxanthine-guanine phosphoribosyltransferase (EC 2.4.2.8).
- hmuT-hmuU-hmuV. Sites: TATAATGATAATTGTTATT at -156 (score 4.9); GATAATTGTTATTATTTTG at -150 (score 4.5). Genes: hmuT (PM1078): Hemin-binding periplasmic protein hmuT precursor; hmuU (PM1079): Hemin transport system permease protein hmuU; hmuV (PM1080): hemin transport system ATP-binding protein HmuV.
- hasR. Site: GTTAATGATTTTCATTATC at -50 (score 5.4). Genes: hasR (PM1622): Iron siderophore receptor protein, TonB-dependent receptor.
- hgpB. Sites: TATAATGAGAACGATTTTT at -45 (score 4.3); GAGAACGATTTTTATTCAT at -39 (score 4.2). Genes: hgpB (PM0337): Probable hemoglobin and hemoglobin-haptoglobin-binding protein, TonB-dependent receptor.
- exbB-exbD-tonB. Site: GAAATTAATTCTCAATACC at -67 (score 4.4). Genes: exbB (PM1186): Ferric siderophore transport system, biopolymer transport protein ExbB; exbD (PM1187): TonB system transport protein ExbD type-2/biopolymer transport protein; tonB (PM1188): Ferric siderophore transport system, periplasmic binding protein TonB.
- fbpA-fbpB-fbpC. Site: AAGAATAATTATCATTGAC at -32 (score 4.7). Genes: fbpA (PM0051): Ferric iron ABC transporter, iron-binding protein; fbpB (PM0050): Ferric iron ABC transporter, permease protein; fbpC (PM0049): Ferric iron ABC transporter, ATP-binding protein.
- hgpB. Sites: GAGAACGATTTTTATAATC at -59 (score 4.4); GATTTTTATAATCAATATC at -53 (score 4.8); TATAATCAATATCAATCTA at -47 (score 4.3). Genes: hgpB (PM0336): Probable hemoglobin and hemoglobin-haptoglobin-binding protein, TonB-dependent receptor.
- fecB-fecC-fecD-fecE. Sites: AAAAATAATAATTACTTTC at -81 (score 4.8); AATAATTACTTTCATTTGC at -75 (score 4.3). Genes: fecB (PM0131): Iron(III) dicitrate transport system, periplasmic iron-binding protein FecB (TC 3.A.1.14.1); fecC (PM0130): Iron(III) dicitrate transport system permease protein FecC (TC 3.A.1.14.1); fecD (PM0129): ABC transporter, iron chelate uptake transporter (FeCT) family, permease protein; fecE (PM0128): Iron(III) dicitrate transport ATP-binding protein FecE (TC 3.A.1.14.1).
- hpuB. Sites: TTTAATAAAAATTATTATC at -77 (score 4.8); AAAAATTATTATCATTATT at -71 (score 5.2). Genes: hpuB (PM0741): Hemoglobin-haptoglobin utilization protein B.
- sitA-sitB-sitC-sitD. Sites: AAATTTGAGAATCATTTTT at -93 (score 4.3); GAGAATCATTTTTATTTAC at -87 (score 4.7). Genes: sitA (PM0400): Manganese ABC transporter, periplasmic-binding protein SitA; sitB (PM0399): Manganese ABC transporter, ATP-binding protein SitB; sitC (PM0398): Manganese ABC transporter, inner membrane permease protein SitC; sitD (PM0397): Manganese ABC transporter, inner membrane permease protein SitD.
- ftr1-tpd-COG4393-salY-lolE-salX-tpx-PF00034. Sites: GAATATAATAATCACTATC at -33 (score 4.9); AATAATCACTATCATTTGG at -27 (score 4.2). Genes: ftr1 (PM0453): High-affinity Fe2+/Pb2+ permease; tpd (PM0452): Uncharacterized protein probably involved in high-affinity Fe2+ transport; COG4393 (PM0451): integral membrane protein; salY (PM0450): ABC-type antimicrobial peptide transport system, permease component; lolE (PM0449): ABC-type transport system, involved in lipoprotein release, permease component; salX (PM0448): ABC-type antimicrobial peptide transport system, ATPase component; tpx (PM0447): Putative thioredoxin precursor; PF00034 (PM0446): Cytochrome C553 (soluble cytochrome f).
- nrfA-nrfB-nrfC-nrfD-nrfE. Sites: TTTAATGATAAAAATTATC at -39 (score 4.5); GATAAAAATTATCATTTAG at -33 (score 4.4). Genes: nrfA (PM0023): Cytochrome c552 precursor (EC 1.7.2.2); nrfB (PM0024): Cytochrome c-type protein NrfB precursor; nrfC (PM0025): NrfC protein; nrfD (PM0026): NrfD protein; nrfE (PM0027): Cytochrome c-type heme lyase subunit nrfE, nitrite reductase complex assembly.
- hemR. Sites: AATAATAAAAATGATTATC at -35 (score 5); AAAAATGATTATCATTAAG at -29 (score 5). Genes: hemR (PM0576): TonB-dependent hemin receptor, outer membrane protein.
- hugZ. Sites: GCAAATAAAAATTATTATC at -46 (score 4.8); AAAAATTATTATCATTAAG at -40 (score 4.7). Genes: hugZ (PM0042): Putative heme iron utilization protein.
- hugX-hugZ-hgp. Sites: AAAAATGATTTTAGATATT at -310 (score 4.1); ATAATTAAAAACTATTATC at -135 (score 4.1); AAAAACTATTATCAATATT at -129 (score 4.5). Genes: hugX (PM0298): Putative heme iron utilization protein; hugZ (PM0299): Putative heme iron utilization protein; hgp (PM0300): Probable hemoglobin and hemoglobin-haptoglobin-binding protein, TonB-dependent receptor.
- lldD. Sites: CTTAATGATAATTAATATC at -53 (score 4.8); GATAATTAATATCATTAAA at -47 (score 4.8). Genes: lldD (PM0288): L-lactate dehydrogenase (EC 1.1.2.3).

Regulon: Fur regulon
Biological process: Iron homeostasis
Effector: Iron ion, (Fe2+)
Regulator family: FUR
Regulator locus tag: PM0352
Regulog: Fur - Pasteurellales
